Fatty Acid Metabolism in Saccharomyces cerevisiae
Subsystem of Herrgård2008_MetabolicNetwork_Yeast (BioModels MODEL0072364382), a genome-scale metabolic model of Saccharomyces cerevisiae. It holds 4 reactions.

1. carnitine O-aceyltransferase, mitochondrial (346), EC 2.3.1.7
   O-Acetylcarnitine + Coenzyme A <=> Acetyl-CoA + L-Carnitine  (mitochondrion)

2. carnitine O-acetyltransferase, reverse direction, peroxisomal (347), EC 2.3.1.7
   Acetyl-CoA + L-Carnitine <=> O-Acetylcarnitine + Coenzyme A  (peroxisome)

3. carnitine O-acetyltransferase (348)
   Acetyl-CoA + L-Carnitine <=> O-Acetylcarnitine + Coenzyme A  (cytoplasm)
   Evidence: PMID 11329169

4. carnitine O-acetyltransferase (1415), EC 2.3.1.7
   Acetyl-CoA + L-Carnitine <=> O-Acetylcarnitine + Coenzyme A  (cytoplasm)
   Evidence: PMID 11329169